YOR289W (SGD:S000005815)
Organism: Saccharomyces cerevisiae S288C
Type: Gene Ontology causal activity model

Annotated activities:
- YOR289W has no recorded biological process [no data found: GO_REF:0000015]
- YOR289W has no recorded molecular function [no data found: GO_REF:0000015]
Other statements:
- YOR289W (located in cytoplasm) [high throughput direct assay: PMID 14562095]
- YOR289W (located in nucleus) [high throughput direct assay: PMID 14562095]